# LIM domain-containing protein PLIM2
KEGG ortholog K28540
Symbol: PLIM2

[Genes in model organisms]
Arabidopsis thaliana (thale cress): PLIM2b, PLIM2a, PLIM2c
Oryza sativa japonica (Japanese rice): 4330114, 4336498
